Organism: Rattus norvegicus
Source: PhosphoSitePlus regulatory sites

Modified sites with a known effect (1):
- T117 phosphorylation: LSRRLKVtGDLFDIM | domain BH3 | process: autophagy, induced | PMID 35263212

Protein: Becn1 (beclin 1)
Protein type: Adaptor/scaffold; Autophagy; Membrane protein, peripheral
UniProt: Q91XJ1
